DOCK10: pathway-derived functional interactions
Reactome functional interaction network. Organism: Homo sapiens.

- DOCK10 acts on [activation] CDC42.